α-tocopherol degradation

Organism: Homo sapiens
Source: HumanCyc 17.1

Identifier: PWY-6377
Synonyms: vitamin E degradation
Pathway class: Degradation/Utilization/Assimilation - Other
Evidence: computational, experimental
References: PMID 19819327, 17628169

Summary:
General Background The tocopherols (α-tocopherol, β-tocopherol, γ-tocopherol and δ-tocopherol) and their corresponding tocotrienols are synthesized by plants and have vitamin E antixoidant activity (see MetaCyc pathway vitamin E biosynthesis (tocopherols)). They differ in the number and location of methyl groups on the chromanol ring. The naturally occurring form of α-tocopherol is (2R,4'R,8'R)-α-tocopherol (synonym (R,R,R)-α-tocopherol). Synthetic α-tocopherols are a racemic mixture of eight different R and S stereoisomers. Only the 2R forms are recognized as meeting human requirements. Reviewed in [PMID 17628169]. The in vivo function of vitamin E is to scavenge peroxyl radicals via its phenolic (chromanol) hydroxyl group, thus protecting lipids against free radical-catalyzed peroxidation. The tocopheryl radical formed can then be reduced by reductants such as L-ascorbate (see pathway ascorbate recycling (cytosolic)). Other major products of α-tocopherol oxidation include α-tocopherylquinone and epoxy-α-tocopherols. The metabolites α-tocopheronic acid and its lactone, known as the Simon metabolites, are generally believed to be artefacts. In addition to these oxidation products, the other major class of tocopherol metabolites is the carboxyethyl-hydroxychromans (this pathway). These metabolites are produced in significant amounts in response to excess vitamin E ingestion. Reviewed in [PMID 17628169, 17306359] and [PMID 17561088]. Vitamin E is fat-soluble and its utilization requires intestinal fat absorption mechanisms. It is secreted from the intestine into the lymphatic system in chylomicrons which subsequently enter the plasma. Lipolysis of these chylomicrons can result in delivery of vitamin E to tissues, transfer to high-density lipoproteins (and subsequently to other lipoproteins via the phospholipid exchange protein), or retention in chylomicron remnants. These remnants are taken up by the liver. Natural (R,R,R)-α-tocopherol and synthetic 2R-α-tocopherols are then preferentially secreted from the liver into plasma as a result of the specificity of the α-tocopherol transfer protein. This protein, along with the metabolism of excess vitamin E in the liver and excretion into urine and bile, mediate the supply of α-tocopherol in plasma and tissues. Reviewed in [PMID 17628169] and [PMID 17439363]. About This Pathway In the pathway shown here, the triple arrows represent a series of proposed reactions of α-tocopherol and γ-tocopherol metabolism. The compounds shown here, α-tocopherol, 13'-hydroxy-α-tocopherol, 5'-α-carboxylmethylbutylhydroxychroman and α-carboxyethylhydroxychroman, have been identified in vivo, although most of the proposed intermediates have only been identified in vitro using cultured cell lines, with results varying as to cell line studied [PMID 11997390, 15671218, 19819327], in [PMID 15753130] and reviewed in [PMID 17628169, 17306359]. The proposed reactions include: dehydrogenation of 13'-hydroxy-α-tocopherol to a carboxylate (13'-carboxy-α-tocopherol) by an unidentified microsomal enzyme(s) probably via an aldehyde intermediate (in [PMID 19819327] and in [PMID 15753130]); conversion of the carboxylate to an acyl-CoA ester; four cycles of β-oxidation resulting in side chain shortening, producing 5'-α-carboxylmethylbutylhydroxychroman [PMID 19819327]; and an additional cycle of 5'-α-carboxylmethylbutylhydroxychroman β-oxidation, producing α-carboxyethylhydroxychroman (see pathway fatty acid β-oxidation I). More recently, in vivo studies of intracellular compartmentalization in this pathway suggest that the initial β-oxidation steps in α-tocopherol degradation are localized in peroxisomes, while the final steps are localized in mitochondria [PMID 19819327]. In the pathway shown here, evidence suggests that the ω hydroxylation of α-tocopherol is likely catalyzed by the products of genes CYP3A4 [PMID 11061988] or G-11650 [PMID 17284776]. This alcohol must then be dehydrogenated to a carboxylate, probably via an aldehyde intermediate, by enzymes found in the cytoplasm and endoplasmic reticulum. Based on analogy with the intracellular trafficking and degradation of a 2-methyl-branched fatty acids such as pristanate, the carboxylate would then be activated to an acyl-CoA ester and undergo β-oxidation. The two initial cycles of β-oxidation would occur in peroxisomes, which contain enzymes highly active toward medium and long chain branched chain acyl-CoA substrates. The final three cycles of β-oxidation would occur in mitochondria. However, exclusively mitochondrial β-oxidation was not ruled out [PMID 19819327]. Reviewed in [PMID 17628169] and [PMID 17439363]. Most of the α-carboxyethylhydroxychroman metabolites produced undergo conjugation before excretion in urine or bile, by unknown excretion mechanisms. Conjugation occurs via sulfation by as yet unidentified sulfotransferases, or by glucuronidation by as yet unidentified UDP-glucuronosyltransferases (not shown). In addition, α-tocopherol and γ-tocopherol can be directly excreted into bile. The metabolite α-carboxyethylhydroxychroman itself has been shown to promote natriuresis (urinary sodium excretion) and has anti-proliferative and anti-inflammatory activities. Reviewed in [PMID 17628169] and [PMID 17306359].

Reactions in order:
1. α-tocopherol + H+ + NADPH + oxygen => H2O + NADP+ + 13'-hydroxy-α-tocopherol (EC 1.14.13.30; RXN-11003)
   enzyme: α-tocopherol ω-hydroxylase, encoded by CYP4F2; located in membrane; evidence: experimental, PMID 17284776. Note: This enzyme catalyzes the ω-hydroxylation of the side chain of α-tocopherol. This is the first step in the catabolism of tocopherols and tocotrienols. Its activity using α-tocopherol as substrate was demonstrated using cultures of HepG2 cells, human liver microsomal preparations, and insect cell microsomes selectively expressing the recombinant human liver enzyme [PMID 17284776]. The use of α-tocopherol, or racemic α-tocopherol as substrate showed Michaelis-Menten kinetics. However, other tocopherols and tocol showed both Michaelis Menten and Hill kinetics. Tocotrienols showed only Hill kinetics, indicating positive cooperativity. Substrate structural features influencing the kinetics included the position of methyl groups on the chromanol ring and the presence of double bonds in the side chain [PMID 17284776]. Although other tocopherols, such as γ-tocopherol, showed lower Km values than α-tocopherol, the higher activity of α-tocopherol in vivo is due to its superior retention in the body. Differential rates of catabolism of tocopherols and tocotrienols, as well as selective retention of α-tocopherol via the hepatic α-tocopherol transfer protein appear to be responsible (in [PMID 17284776]). The Km for α-tocopherol shown here is for the recombinant human enzyme selectively expressed in insect cell microsomes [PMID 17284776]. The cytochrome P450 enzymes are a superfamily of heme-containing monooxygenases found in eukaryotes, bacteria and archaea. They are divided into families and subfamilies based on their amino acid sequences. In mammals, cytochrome P450 enzymes are involved in many pathways including steroidogenesis and the metabolism of cholesterol and xenobiotics. The designation CYP4F2 refers to family 4, subfamily F, isoform 2. Reviewed in [PMID 1529480].
2. 13'-hydroxy-α-tocopherol => 5'-α-carboxylmethylbutylhydroxychroman (RXN-11004)
   no enzyme is linked to this step in the database
3. 5'-α-carboxylmethylbutylhydroxychroman => α-carboxyethylhydroxychroman (RXN-11005)
   no enzyme is linked to this step in the database

Genes (1): CYP4F2
